# fentanyl
Type: synthetic organic, approved drug

Targets:
- δ receptor [OPRD1] (agonist, full agonist; pKi 6.8; human; PMID 9686407)
- κ receptor [OPRK1] (agonist, partial agonist; pKi 7.1; human; PMID 9686407)
- μ receptor [Oprm1] (agonist, full agonist; pKi 9.4; rat; PMID 8114680)
- μ receptor [OPRM1] (agonist, full agonist, selective; pKi 9.2; human; PMID 9686407)